# TMPO
Organism: Homo sapiens

Complexes listed under this subunit:
1. BAFL-BAF-LAP2beta complex: BANF1, TMPO, BANF2 [CORUM; PMID 16337940]